Clonazepam Drug Metabolism Action Pathway (PW145160)

Organism: Homo sapiens
Category: Drug Action

Compounds and other labels in the diagram:
Clonazepam